Caption: Metabolic pathways involved in the production of plant growth hormones (IAA, diacetyl, acetoin, and 2,3-butanediol) found on the genomes of selected endophytic bacteria. The metabolic pathways were constructed using PRIAM predictions mapped on the KEGG database (http://www.genome.ad.jp). For each organism, differently colored arrows are used to indicate the presence of the putative pathways: S. maltophilia R551-3 (red), P. putida W619 (green), B. vietnamiensis G4 (orange), Enterobacter sp. strain 638 (dark blue), and S. proteamaculans 568 (light blue). Black arrows indicate known pathway steps that could not be identified. Dashed arrows correspond to the presence of putative enzymes (PRIAM E value below 10−30). In the tryptophan-dependent IAA synthesis, the enzymes involved are tryptophan transaminase Lao1 (1), indolepyruvate decarboxylase IpdC (2), indole-3-acetaldehyde dehydrogenase DhaS (3), tryptophan decarboxylase Dcd1 (4), amine oxidase (5), tryptophan 2-monooxygenase IaaM (6), deaminase IaaH (7), nitrile hydratase (8), nitrilase YhcX (9), and indole-3-acetaldehyde reductase AdhC (10). Besides the production of IAA, the main pathway for tryptophan metabolism is via tryptophan 2,3-dioxygenase KynA (11). In butanoate metabolism, the production of acetoin from pyruvate is catalyzed by the acetolactate synthase AlsS (12) and the acetolactate decarboxylase AlsD (13). The genome of Enterobacter sp. strain 638 encodes the acetoin dehydrogenase ButA (14) that is able to catalyze the conversion of acetoin into diacetyl. It is unknown if this compound has plant growth stimulatory effects. The 2,3-butanediol dehydrogenase ButB (15) involved in the conversion of acetoin into 2,3-butanediol was not found encoded on the genomes of the endophytic bacteria but is present on the poplar genome.
Paper: Genome Survey and Characterization of Endophytic Bacteria Exhibiting a Beneficial Effect on Growth and Development of Poplar Trees   . Safiyh Taghavi, et al. Appl Environ Microbiol. 2009 Feb;75(3):748-757. PMC2632133, FIG. 5
Pathway figure: Metabolic pathways involved in the production of plant growth hormones (IAA, diacetyl, acetoin, and 2,3-butanediol) found on the genomes of selected endophytic bacteria
